Reactions of EC class 1.2.2 outside named pathways (BKMS-react)

1. formaldehyde + ferricytochrome b559/569 complex = formate + ferrocytochrome b559/569 complex
   enzyme: quinoprotein formaldehyde dehydrogenase (cytochrome b559/569) (EC 1.2.2.B1)
   note: natural substrates
   ids: BRENDA BS398879
2. formaldehyde + 2 ferricytochrome b559/569 + H2O = formate + 2 ferrocytochrome b559/569 + 2 H+
   enzyme: quinoprotein formaldehyde dehydrogenase (cytochrome b559/569) (EC 1.2.2.B1); quinoprotein formaldehyde dehydrogenase (cytochrome cL) (EC 1.2.2.B2)
   note: natural substrates
   ids: BRENDA BR49060